YGL041C-B (SGD:S000028548)
Organism: Saccharomyces cerevisiae S288C
Type: Gene Ontology causal activity model

Annotated activities:
- YGL041C-B has no recorded molecular function [GO_REF:0000015]
- YGL041C-B has no recorded biological process [GO_REF:0000015]
Other statements:
- YGL041C-B (located in endoplasmic reticulum) [PMID 26928762]